C-type lectin domain family 9 member A
KEGG ortholog K17515
Symbol: CLEC9A, CD370

## Functional classification
  KEGG Orthology (KO) > Brite Hierarchies > Protein families: signaling and cellular processes > Pattern recognition receptors
  KEGG Orthology (KO) > Brite Hierarchies > Protein families: signaling and cellular processes > CD molecules
  KEGG Orthology (KO) > Brite Hierarchies > Protein families: signaling and cellular processes > Lectins
  Pattern recognition receptors > Membrane-bound pattern recognition receptors > C-type lectin receptors
  CD molecules > Proteins
  Lectins > C-Type lectins > NK cell receptors

## Genes in model organisms
  Homo sapiens (human): CLEC9A
  Mus musculus (house mouse): Clec9a
  Rattus norvegicus (rat): Clec9a

## References
  Huysamen C et al. CLEC9A is a novel activation C-type lectin-like receptor expressed on BDCA3+ dendritic cells and a subset of monocytes. J Biol Chem 283:16693-701 (2008) doi:10.1074/jbc.M709923200
